N-hydroxy-4-aminobiphenyl
Homo sapiens, Comparative Toxicogenomics Database, MeSH C014593

Interactions in context:
- [N-hydroxy-4-aminobiphenyl co-treated with Copper] results in increased mutagenesis of HRAS gene (PMID 11275476)
- N-hydroxy-4-aminobiphenyl inhibits the reaction [SULT1A1 protein results in increased sulfation of Estradiol] (PMID 17433394)
- SULT1A1 protein results in increased sulfation of N-hydroxy-4-aminobiphenyl (PMID 17433394)
- SULT1A2 protein results in increased sulfation of N-hydroxy-4-aminobiphenyl (PMID 17433394)
- SULT1A3 protein results in increased sulfation of N-hydroxy-4-aminobiphenyl (PMID 17433394)
- SULT1C2 protein results in increased sulfation of N-hydroxy-4-aminobiphenyl (PMID 17433394)
- [N-hydroxy-4-aminobiphenyl co-treated with Copper] results in increased mutagenesis of TP53 gene (PMID 11275476)
